Amobarbital Predicted Metabolism Pathway (SMP0174829, PW176511)

Organism: Homo sapiens
Category: Metabolic

Description
Metabolites of Amobarbital are predicted with biotransformer.

Proteins
Cytochrome P450 3A4 (CYP3A4, P08684)

Compounds and other labels in the diagram
Amobarbital; Liver

References
PMID 35536252, PMID 11181494, PMID 3460094, PMID 3267210